Reaction: D-ribose (MNXM1108051) [side 1] + H(+) (MNXM1) [side 1] + ADP (MNXM40333) [side 1] + phosphate (MNXM9) [side 1] = ATP (MNXM3) [side 1] + beta-D-ribopyranose (MNXM732914) [side 2] + H2O (WATER) [side 1]
Mass and charge balanced. Transport between compartments.

The same reaction in each source database:
- ModelSEED: H2O [inside] + ATP [inside] + Ribose [outside] = ADP [inside] + Phosphate [inside] + H+ [inside] + D-Ribose [inside]

Names: rbs_541

Source identifiers: ModelSEED rxn11176
MetaNetX MNXR136533
